Inosine 5'-triphosphate pyrophosphohydrolase
KEGG reaction R00720

Equation
ITP + H2O <=> IMP + Diphosphate

Compounds
- H2O (C00001, H2O)
- Diphosphate (C00013, H4P2O7)
- ITP (C00081, C10H15N4O14P3)
- IMP (C00130, C10H13N4O8P)

Substrate-product pairs
- ITP / IMP (RC00002)

Pathways
- Purine metabolism (map00230)
- Metabolic pathways (map01100)

Enzymes
- XTP/dITP diphosphatase (EC 3.6.1.66)
- ATP diphosphatase (EC 3.6.1.8)
- (EC 3.6.1.-)

Orthologs
- XTP/dITP diphosphohydrolase (rdgB, ITPA, K01519): human ITPA; budding yeast HAM1; Arabidopsis AT4G13720; E. coli rdgB
- XTP/dITP diphosphohydrolase (rdgB, K02428): E. coli rdgB
- nucleoside triphosphate diphosphatase (mazG, K04765): E. coli mazG

Cross-references
- RHEA: 29402
